Type: synthetic organic

Targets:
1. lysine acetyltransferase 6A [KAT6A] (inhibitor, inhibition, selective; pKi 7.5; human)
2. lysine acetyltransferase 6B [KAT6B] (inhibitor, inhibition, selective; pKi 8.4; human)

Ligand: prifetrastat